MNXR110881: tetrachlorophenol,NADPH:oxygen oxidoreductase (hydroxylating)

Reaction: 2,3,5,6-tetrachlorohydroquinone + NADP(+) + H2O = 2,3,5,6-tetrachlorophenol + O2 + NADPH
Mass and charge balanced.
EC numbers: 1.14.13.50 (pentachlorophenol monooxygenase)

The same reaction in each source database:
- KEGG R07191 (tetrachlorophenol,NADPH:oxygen oxidoreductase (hydroxylating)): 2,3,5,6-Tetrachlorophenol + NADPH + H+ + Oxygen <=> Tetrachlorohydroquinone + NADP+ + H2O
- MetaCyc RXN-8670: 2,3,5,6-tetracholorophenol + NADPH + dioxygen => 2,3,5,6-tetrachlorohydroquinone + NADP+ + H2O
- Rhea 11440: 2,3,5,6-tetrachlorophenol + NADPH + O2 = 2,3,5,6-tetrachlorohydroquinone + NADP(+) + H2O
- ModelSEED rxn04972 (tetrachlorophenol,NADPH:oxygen oxidoreductase (hydroxylating); PCB 4-monooxygenase; PCB4MO; PCP hydroxylase; PcpB; R07191; pentachlorophenol 4-monooxygenase; pentachlorophenol dechlorinase; pentachlorophenol dehalogenase; pentachlorophenol hydroxylase; pentachlorophenol monooxygenase; pentachlorophenol,NADPH:oxygen oxidoreductase (hydroxylating, dechlorinating)): NADPH + O2 + H+ + 2,3,5,6-Tetrachlorophenol = H2O + NADP + Tetrachlorohydroquinone
